Fosfomycin: biotransformation pathway (enviPath, EAWAG-BBD)

Fosfomycin is an antibiotic used in a single dose to treat urinary tract, respiratory, intraabdominal, obstetric-gynecologic, CNS and osetoarticular infections (PubChem and [http://www.ncbi.nlm.nih.gov/pubmed/14961135|Gobernato et al., 2003]). It is successful in 80% of cases and shows very few side effects ([http://www.ncbi.nlm.nih.gov/pubmed/14961135|Gobernato et al., 2003]). Adverse side effects, mainly liver toxicity, have been observed in patients with cystic fibrosis ([http://www.ncbi.nlm.nih.gov/pubmed/11440232|Durupt et al., 2001]). Bacterial resistance has been observed ([http://www.ncbi.nlm.nih.gov/pubmed/14677948|Fillgrove et al., 2003] and Marchese et al., 2003). Because of microbial resistance, some other drugs can no longer be recommended as reliable agents. Fosfomycin remains a drug of choice for the eradication of many uncomplicated infections. This antibiotic is biosynthesized by Streptomyces from (S)-2-hydroxypropylphosphonic acid ([http://www.ncbi.nlm.nih.gov/pubmed/15315444|Liu et al., 2004]). The biodegradation was initially studied in Listeria monocytogenese, but similar degradation pathways occur in many bacterial pathogens. When biodegraded, Mn(II)-dependent thiol transferases add cysteine or glutathiol residues across the epoxy bond ([http://www.ncbi.nlm.nih.gov/pubmed/14677948|Fillgrove et al., 2003]).